Pathway: L-isoleucine biosynthesis
Organism: Clostridium botulinum (strain Alaska E43 / Type E3)

Class: Amino-acid biosynthesis

Sub-pathway: L-isoleucine from 2-oxobutanoate
Step 2 of 4: Ketol-acid reductoisomerase (NADP(+)), gene ilvC (CLH_0308), UniProt B2UYT8, EC 1.1.1.86
  (2R)-2,3-dihydroxy-3-methylbutanoate + NADP(+) = (2S)-2-acetolactate + NADPH + H(+) [RHEA:22068]
  (2R,3R)-2,3-dihydroxy-3-methylpentanoate + NADP(+) = (S)-2-ethyl-2-hydroxy-3-oxobutanoate + NADPH + H(+) [RHEA:13493]
  Cofactors: Mg(2+)
  Function: Involved in the biosynthesis of branched-chain amino acids (BCAA). Catalyzes an alkyl-migration followed by a ketol-acid reduction of (S)-2-acetolactate (S2AL) to yield (R)-2,3-dihydroxy-isovalerate. In the isomerase reaction, S2AL is rearranged via a Mg-dependent methyl migration to produce 3-hydroxy-3-methyl-2-ketobutyrate (HMKB). In the reductase reaction, this 2-ketoacid undergoes a metal-dependent reduction by NADPH to yield (R)-2,3-dihydroxy-isovalerate.
  Evidence for the pathway: by sequence model
Step 3 of 4: Dihydroxy-acid dehydratase, gene ilvD (CLH_0306), UniProt B2UYT6, EC 4.2.1.9
  (2R)-2,3-dihydroxy-3-methylbutanoate => 3-methyl-2-oxobutanoate + H2O [RHEA:24809]
  (2R,3R)-2,3-dihydroxy-3-methylpentanoate => (S)-3-methyl-2-oxopentanoate + H2O [RHEA:27694]
  Cofactors: [2Fe-2S] cluster, Mg(2+)
  Evidence for the pathway: by sequence model
